MNXR124479: reaction in the MetaNetX namespace

Reaction: benzylamine (MNXM3542) + O2 (MNXM735438) + H2O (WATER) = benzaldehyde (MNXM371) + NH4(+) (MNXM729302) + H2O2 (MNXM732620)
Mass and charge balanced.
EC numbers: 1.4.3.13 (protein-lysine 6-oxidase); 1.4.3.21 (primary-amine oxidase); 1.4.3.4 (monoamine oxidase); 1.5.3.17 (non-specific polyamine oxidase)

The same reaction in each source database:
- MetaCyc RXN-18951: benzylamine + H2O + dioxygen => benzaldehyde + ammonium + hydrogen peroxide
- Rhea 59424: benzylamine + O2 + H2O = benzaldehyde + H2O2 + NH4(+)
- SABIO-RK 7043: H2O + O2 + Benzylamine = NH3 + H2O2 + Benzaldehyde
- ModelSEED rxn43098: H2O + O2 + Benzylamine = NH3 + H2O2 + Benzaldehyde
